Protein complexes predicted from mass spectrometry experiments, hu.MAP 3.0, confidence level 3 of 6 (1 is the highest)
Organism: Homo sapiens

Complex 08120.1: MYO9A, RASGEF1A, DQX1
Complex 08121.1: GKAP1, ANKS1B, RIN2
Complex 08122.1: USP19, NXNL2, FERD3L
Complex 08123.1: CD6, VEZF1, PTRH1, DZIP1, DZIP1L, TIFA, MYNN
Complex 08124.1: TCF7, ZNF296, BCL11B
Complex 08125.1: BCL10, ALKBH1, RAB20
Complex 08126.1: IL38, SETDB2
Complex 08127.1: CHCHD2P9, CLEC3A
Complex 08128.1: DPY19L3, RSPO3
Complex 08129.1: CDC123, ETHE1, EIF2S1, EIF2S2, EIF2S3, PRMT7
Complex 08130.1: GAST, SPINK7, ZER1, TNS4
Complex 08131.1: PEX10, FTL, FTH1, PSKH1, NCOA4, TRIM25, DUSP5, ERCC6L2, TRNP1, NEK5, KMT5C, FAM43A, ARHGEF39, RBBP8, COQ10B, AGTPBP1, MOK
Complex 08132.1: NDUFS8, NDUFS4, NDUFB5, NDUFB3, NDUFA2, NDUFS7, NDUFS2, NDUFB1, NDUFS3, NDUFB6, NDUFA3, NDUFA7, NDUFB10, MT-ND1, MT-ND2, MT-ND4, MT-ND5, NDUFV1, NDUFA8, NDUFA5, NDUFB11, NDUFA13, NDUFA12, NDUFB9
Complex 08133.1: HCN3, HCN2, HCN4
Complex 08134.1: SULT1C4, ARHGAP4, CEP85, NBEAL2, TXNRD3, ARHGEF4
Complex 08135.1: HEXA, HEXB, PLXNA3
Complex 08136.1: GMPPA, GOLPH3
Complex 08137.1: CSPG5, MNT, MLXIP, MLXIPL, MLX
Complex 08138.1: IDH2, AARS1
Complex 08139.1: C4BPA, ITGAM, ANXA3, MMP8, GNG8
Complex 08140.1: UNC119B, PDE8A, PDE9A, FAM13A, SPDEF, GNAT2, PRKG2, UNC119, CYS1, NPHP3, RNF34, RSPRY1, PSKH2, LZTS2, CFAP74, SIPA1L2, PALD1, LZTS1
Complex 08141.1: ZRANB2, LUC7L3
Complex 08142.1: ARRB2, ARR3, BRPF1, KANK1, UTP25
Complex 08143.1: HAT1, ATRX, NASP, HIRA, P62805, P84243, NPAT, PAN2, PAN3, H3-7, MMS22L, UBN2, CDAN1, IPO4, TONSL, UBN1, ASF1B, TLK1, ASF1A, CDIN1, CABIN1
Complex 08144.1: KLRC3, IFNLR1, TMEM18
Complex 08145.1: RBMX, HNRNPK, ZNF326, RBMXL1
Complex 08146.1: NUBPL, NUBP2
Complex 08147.1: INTS6L, INTS3, NABP2, INTS6
Complex 08148.1: ALPI, ALPG
Complex 08149.1: TCERG1, KEAP1, ZNG1F, ZNG1A
Complex 08150.1: CCDC34, RABL2A
Complex 08151.1: SLC34A2, RALA, CYBRD1, GPRC5A, STOML2
Complex 08152.1: UTP14C, UTP14A, PNO1, ABCF2
Complex 08153.1: SCGB1D1, CCDC148
Complex 08154.1: HIVEP1, ACADL, PTOV1, AFAP1L1, SELENOS, KLHDC2
Complex 08155.1: NDRG1, VAT1, UBE2T, CDV3
Complex 08156.1: ATP1B1, MAIP1
Complex 08157.1: BIRC5, INCENP
Complex 08158.1: CLASP2, MTCL2, CLASP1
Complex 08159.1: DDX39A, FXR1, DDX39B, RSPO1, NCBP3, THOC7, ALKBH5, ALYREF, THOC6, THOC2, THOC3, FYTTD1, POLDIP3, CHTOP
